MNXR100570: 3-hydroxycinnamic acid transport via proton symport, reversible

Reaction: PMF (MNXM01) [side 1] + (2E)-3-(3-hydroxyphenyl)prop-2-enoate (MNXM1107995) [side 1] = PMF (MNXM01) [side 2] + (2E)-3-(3-hydroxyphenyl)prop-2-enoate (MNXM1107995) [side 2]
Mass and charge balanced. Transport between compartments.

The same reaction in each source database:
- BiGG HCINNMt2r (3-hydroxycinnamic acid transport via proton symport, reversible): 3-hydroxycinnamic acid [cytosol] + H+ [cytosol] = 3-hydroxycinnamic acid [extracellular] + H+ [extracellular]
- BiGG HCINNMt2rpp (3-hydroxycinnamic acid transport via proton symport, reversible (periplasm)): 3-hydroxycinnamic acid [cytosol] + H+ [cytosol] = 3-hydroxycinnamic acid [periplasm] + H+ [periplasm]
- MetaCyc TRANS-RXN0-457 (3-hydroxycinnamate:proton symport): 3-hydroxycinnamate [outside] + H+ [outside] <=> 3-hydroxycinnamate [inside] + H+ [inside]
- ModelSEED rxn08701 (Transport of 3-hydroxy-trans-cinnamate; 3-hydroxycinnamate:proton symport; 3-hydroxycinnamic acid transport via proton symport, reversible; TRANS-RXN0-457.cp): H+ [outside] + 3-Coumaric acid [outside] = H+ [inside] + 3-Coumaric acid [inside]
- ModelSEED rxn10135 (3-hydroxycinnamic acid transport via proton symport, reversible; 3-hydroxycinnamate:proton symport; HCINNMt2r; Transport of 3-hydroxy-trans-cinnamate): H+ [outside] + 3-Coumaric acid [outside] = H+ [inside] + 3-Coumaric acid [inside]
- VMH 3HCINNMt2r: h [extracellular] + 3-hydroxycinnamic acid [extracellular] => h [cytosol] + 3-hydroxycinnamic acid [cytosol]
- VMH 3HCINNMt2rpp: h [periplasm] + 3-hydroxycinnamic acid [periplasm] => h [cytosol] + 3-hydroxycinnamic acid [cytosol]
